ModelSEED biochemistry: EC 2.6.1 (part 1 of 4)

359 reactions.

2-Oxoglutarate + N6-Acetyl-L-lysine <=> L-Glutamate + 2-Oxo-6-acetamidocaproate
  N6-Acetyl-L-lysine:2-oxoglutarate aminotransferase, rxn02830; EC 2.6.1.-, 2.6.1.65; dG'0 -0.3 +/- 0.5 kcal/mol (eQuilibrator); KEGG R04029; Rhea 42504, 42505, 42506, 42507
L-Glutamate + 3-Phosphonopyruvate <=> 2-Oxoglutarate + Phosphonoalanine
  R04051, rxn02844; EC 2.6.1.-; KEGG R04051
2-Oxoglutarate + dTDP-4-amino-4,6-dideoxy-D-galactose <=> L-Glutamate + dTDP-4-oxo-6-deoxy-D-glucose
  dTDP-4-amino-4,6-dideoxy-D-galactose:2-oxoglutarate aminotransferase, rxn03066; EC 2.6.1.-, 2.6.1.33, 2.6.1.59; dG'0 -0.4 +/- 0.0 kcal/mol (openTECR); KEGG R04438; MetaCyc RFFTRANS-RXN; BiGG TDPAGTA; Rhea 10368, 10369, 10370, 10371; also called dTDP-4-amino-4,6-dideoxy-D-glucose transaminase
2-Oxoglutarate + N-acetyl-LL-2,6-diaminopimelate <=> L-Glutamate + L-2-Acetamido-6-oxopimelate
  R04467, rxn03086; EC 2.6.1.-; dG'0 -2.0 +/- 0.5 kcal/mol (eQuilibrator); KEGG R04467; MetaCyc RXN-4822; BiGG APTA1i; Rhea 25315, 25316, 25317, 25318; also called Acetyl-L,L-diaminopimelate aminotransferase
2-Oxoglutarate + Epsilcapramine <=> L-Glutamate + 6-Oxohexanoate
  R05507, rxn03797; EC 2.6.1.-, 2.6.1.af; dG'0 -0.1 +/- 0.5 kcal/mol (eQuilibrator); KEGG R05507; MetaCyc R562-RXN; Rhea 58200, 58201, 58202, 58203; also called 6-aminohexanoate transaminase
L-Glutamate + dTDP-3-oxo-4,6-dideoxy-D-glucose <=> 2-Oxoglutarate + dTDP-3-amino-3,4,6-trideoxy-D-glucose
  dTDP-3-amino-3,4,6-trideoxy-D-glucose:2-oxoglutarate aminotransferase, rxn04288; EC 2.6.1.-; KEGG R06426
L-Glutamate + N2-Acetyl-L-aminoadipate semialdehyde <=> 2-Oxoglutarate + N2-Acetyl-L-lysine
  RXN-5184.c, rxn04659; EC 2.6.1.-; dG'0 0.1 +/- 0.5 kcal/mol (eQuilibrator); KEGG R06844; MetaCyc RXN-5184
L-Glutamate + L-Aspartate4-semialdehyde <=> 2-Oxoglutarate + L-2,4-Diaminobutyrate
  L-2,4-diaminobutyrate:2-oxoglutarate 4-aminotransferase, rxn04786; EC 2.6.1.-, 2.6.1.76; KEGG R06977; MetaCyc R101-RXN; BiGG 24DAB4AT, DABAAT; Rhea 11160, 11161, 11162, 11163; also called 2,4-diaminobutyrate 4-aminotransferase; DAB aminotransferase; DABA aminotransferase; EctB
L-Glutamate + D-erythro-imidazol-glycerol-phosphate <=> L-Glutamine + 5'-Phospho-D-1-ribulosylformimine
  rxn06724, rxn06724; EC 2.6.1.-; not balanced as written (CPDFORMERROR)
5-Hydroxykynurenine + 2-Oxo acid <=> 4-(2-Amino-5-hydroxyphenyl)-2,4-dioxobutanoate + Amino acid
  5-Hydroxykynurenine:2-oxoglutarate aminotransferase, rxn11632; EC 2.6.1.-; KEGG R04913
Amino acid + Aliphatic oxo acid <=> 2-Oxo acid + Homoamino acid
  amino acid:2-oxo-acid aminotransferase, rxn14037; EC 2.6.1.-; KEGG R08683
L-Amino acid + 10-Methylthio-2-decanoic acid <=> 2-Oxo acid + Hexahomomethionine
  hexahomomethionine:2-oxo-acid aminotransferase, rxn14055; EC 2.6.1.-; KEGG R08647
Pyruvate + Putrescine <=> L-Alanine + 4-Aminobutanal
  putrescine:pyruvate aminotransferase, rxn14077; EC 2.6.1.-, 2.6.1.113, 2.6.1.29; dG'0 0.6 +/- 0.5 kcal/mol (eQuilibrator); KEGG R08714; MetaCyc RXN-8; Rhea 30707, 30708, 30709, 30710
L-Amino acid + 2-Oxo-5-methylthiopentanoic acid <=> 2-Oxo acid + Homomethionine
  homomethionine:2-oxo-acid aminotransferase, rxn14118; EC 2.6.1.-; KEGG R08622
L-Amino acid + 8-Methylthio-2-octanoic acid <=> 2-Oxo acid + Tetrahomomethionine
  tetrahomomethionine:2-oxo-acid aminotransferase, rxn14125; EC 2.6.1.-; KEGG R08638
L-Aspartate + 2-Oxo acid <=> Oxaloacetate + alpha-Amino acid
  L-aspartate:2-oxo acid aminotransferase, rxn14151; EC 2.6.1.-; KEGG R00493
L-Amino acid + 2-Oxo-7-methylthioheptanoic acid <=> 2-Oxo acid + Trihomomethionine
  trihomomethionine:2-oxo-acid aminotransferase, rxn14175; EC 2.6.1.-; KEGG R08630
L-Amino acid + 9-Methylthio-2-nonanoic acid <=> 2-Oxo acid + Pentahomomethionine
  pentahomomethionine:2-oxo-acid aminotransferase, rxn14290; EC 2.6.1.-; KEGG R08643
dTDP-beta-L-daunosamine => dTDP 1-ester with 2,6-dideoxy-L-erythro-hexopyranos-3-ulose
  TDP-3-keto-6-deoxyhexose 3-aminotransaminase, rxn14366; EC 2.6.1.-; KEGG R08594; not balanced as written (MI:H:4/N:1/O:-1|CI:1)
L-Methionine + 2-Oxo acid <=> 4-methylthio 2-oxobutyrate + L-Amino acid
  L-methionine:2-oxo-acid aminotransferase, rxn14382; EC 2.6.1.-, 2.6.1.88; KEGG R08618; Rhea 47800, 47801, 47802, 47803; also called L-alpha-Amino acid transaminases:using miscellaneous 2-oxoacids/L-alpha-amino acids
L-Amino acid + 2-Oxo-6-methylthiohexanoic acid <=> 2-Oxo acid + Dihomomethionine
  dihomomethionine:2-oxo-acid aminotransferase, rxn14384; EC 2.6.1.-; KEGG R08626
L-Glutamine + 2-Deoxyinosose <=> 2-Oxoglutaramate + 2-Deoxy-scyllo-inosamine
  L-glutamine:2-deoxy-scyllo-inosose aminotransferase, rxn15844; EC 2.6.1.-, 2.6.1.100; KEGG R08890; MetaCyc RXN-13117; Rhea 34147, 34148, 34149, 34150
L-Glutamine + 2-Deoxy-3-keto-scyllo-inosamine <=> 2-Oxoglutaramate + 2-Deoxystreptamine
  L-glutamine:3-amino-2,3-dideoxy-scyllo-inosose aminotransferase, rxn15845; EC 2.6.1.-, 2.6.1.101; KEGG R08891; MetaCyc RXN-13119; Rhea 34151, 34152, 34153, 34154; also called L-glutamine:3-amino-2,3,4-trihydroxycyclohexanone aminotransferase
L-Glutamine + 6'-Dehydro-6'-oxoparomamine <=> 2-Oxoglutaramate + Neamine
  L-glutamine:6'-dehydro-6'-oxoparomamine aminotransferase, rxn15851; EC 2.6.1.-; dG'0 -4.1 +/- 0.7 kcal/mol (eQuilibrator); KEGG R08897
L-Glutamine + 6'''-Deamino-6'''-dehydro-6'''-oxoneomycin C <=> 2-Oxoglutaramate + Neomycin C
  L-glutamine:6'''-deamino-6'''-dehydro-6'''-oxoneomycin-C aminotransferase, rxn15857; EC 2.6.1.-; dG'0 -4.9 +/- 0.7 kcal/mol (eQuilibrator); KEGG R08903
L-Glutamate + dTDP-4-oxo-2,3,6-trideoxy-D-glucose <=> 2-Oxoglutarate + dTDP-4-amino-2,3,4,6-tetradeoxy-D-glucose
  dTDP-4-amino-2,3,4,6-tetradeoxy-D-glucose:2-oxoglutarate aminotransferase, rxn15872; EC 2.6.1.-, 2.6.1.110; dG'0 6.7 +/- 0.6 kcal/mol (eQuilibrator); KEGG R08931; MetaCyc RXN-12407; Rhea 49144, 49145, 49146, 49147; also called TDP-4-amino-2,3,4,6-tetradeoxy-D-glucose:2-oxoglutarate aminotransferase
Cathinone => Pyruvophenone
  R09089, rxn15956; EC 2.6.1.-; KEGG R09089; MetaCyc RXN-9338; not balanced as written (MI:H:4/N:1/O:-1|CI:1)
4-methylthio 2-oxobutyrate + Se-Methylselenocysteine <=> L-Methionine + Methylselenopyruvate
  L-methionine:methylselenopyruvate aminotransferase, rxn16214; EC 2.6.1.-; KEGG R09373
L-Glutamate + LysW-gamma-L-alpha-aminoadipate 6-semialdehyde <=> 2-Oxoglutarate + LysW-gamma-L-lysine
  LysW-gamma-L-lysine:2-oxoglutarate 6-aminotransferase, rxn16620; EC 2.6.1.-, 2.6.1.ah; KEGG R09778; MetaCyc RXN-5184
2-Oxoglutarate + N6-acetyl-L-lysine <=> L-Glutamate + 2-Oxo-6-acetamidocaproate
  ACETCAPR-RXN.c, rxn19024; EC 2.6.1.-; dG'0 -0.3 +/- 0.5 kcal/mol (eQuilibrator); MetaCyc ACETCAPR-RXN
Glyoxalate + L-Asparagine <=> Glycine + 2-Oxosuccinamate
  ASPAROXO-RXN.c, rxn19210; EC 2.6.1.-; MetaCyc ASPAROXO-RXN; Rhea 68376, 68377, 68378, 68379
Pyruvate + L-Tryptophan <=> L-Alanine + Indolepyruvate
  RXN-10139.c, rxn20881; EC 2.6.1.-, 2.6.1.99; KEGG R10180; MetaCyc RXN-10139; Rhea 27586, 27587, 27588, 27589; also called L-tryptophan:pyruvate aminotransferase
2-Oxoglutarate + 3-Aminopropanesulfonate <=> L-Glutamate + 3-sulfopropaldehyde
  homotaurine:2-oxoglutarate aminotransferase, rxn21136; EC 2.6.1.-; dG'0 -0.1 +/- 0.5 kcal/mol (eQuilibrator); MetaCyc RXN-10822
H+ + 4-(Hydroxyphosphinyl)-2-oxobutyric acid + Aminated-Amine-Donors <=> Demethylphosphinothricin + Deaminated-Amine-Donors
  RXN-10832.c, rxn21145; EC 2.6.1.-; MetaCyc RXN-10832; not balanced as written (CI:-1)
Cadaverine + Deaminated-Amine-Donors <=> H2O + H+ + Piperideine + Aminated-Amine-Donors
  RXN-10853.c, rxn21158; EC 2.6.1.-; MetaCyc RXN-10853; not balanced as written (CI:1)
L-Alanine + Glycerone-phosphate <=> Pyruvate + serinol phosphate
  RXN-11305.c, rxn21621; EC 2.6.1.-, 2.6.1.M7; dG'0 2.4 +/- 0.6 kcal/mol (eQuilibrator); MetaCyc RXN-11305
H+ + 5-Guanidino-3-methyl-2-oxopentanoate + Aminated-Amine-Donors <=> 3-methylarginine + Deaminated-Amine-Donors
  5-guanidino-3-methyl-2-oxo-pentanoate aminotransferase, rxn21841; EC 2.6.1.-; MetaCyc RXN-11457; not balanced as written (CI:-1)
H+ + Aminated-Amine-Donors + 3-[(1S)-cyclohex-3-en-1-yl)]-2-oxopropanoate <=> L-3-cyclohex-2'-enylalanine + Deaminated-Amine-Donors
  3-[(1S)-cyclohex-3-en-1-yl)]-2-oxopropanoate aminotransferase, rxn22081; EC 2.6.1.-; MetaCyc RXN-11724; not balanced as written (CI:-1)
L-Glutamate + H+ + 1-keto-2-phosphorylethylphosphonate => 2-Oxoglutarate + 1-amino-2-phosphorylethylphosphonate
  1-oxo-2-phosphorylethylphosphonate transaminase, rxn22312; EC 2.6.1.-; MetaCyc RXN-12010
H2O + L-Glutamine + tRNA-PreQ0 <=> L-Glutamate + tRNA-archaeosine
  archaeosine synthase, rxn22466; EC 2.6.1.-, 2.6.1.97; MetaCyc RXN-12145
2-Oxoglutarate + dTDP-3-amino-3,4,6-trideoxy-alpha-D-glucopyranose <=> L-Glutamate + dTDP-3-oxo-3,4,6-trideoxy-alpha-D-glucopyranose
  dTDP-3-oxo-3,4,6-trideoxy-alpha-D-glucopyranose transaminase, rxn23168; EC 2.6.1.-, 2.6.1.106; dG'0 -6.7 +/- 0.6 kcal/mol (eQuilibrator); MetaCyc RXN-12768
2-Oxoglutarate + H+ + Aminated-Amine-Donors <=> L-Glutamate + Deaminated-Amine-Donors
  RXN-12912.c, rxn23242; EC 2.6.1.-; MetaCyc RXN-12912; not balanced as written (CI:-1)
2-Oxoglutarate + 2'-deamino-2'-hydroxyneamine <=> L-Glutamate + 2'-deamino-2'-hydroxy-6'-oxoparomamine
  glutamate--2''-deamino-2''-hydroxyparomamine aminotransferase, rxn23406; EC 2.6.1.-, 2.6.1.94; dG'0 1.0 +/- 0.5 kcal/mol (eQuilibrator); KEGG R10094; MetaCyc RXN-13127; Rhea 34299, 34300, 34301, 34302; also called 2'-deamino-2'-hydroxyneamine:2-oxoglutarate aminotransferase
2-Oxoglutarate + Neamine <=> L-Glutamate + 6'-Dehydro-6'-oxoparomamine
  glutamate--6'-oxoparomanine aminotransferase, rxn23419; EC 2.6.1.-, 2.6.1.93; dG'0 1.4 +/- 0.5 kcal/mol (eQuilibrator); KEGG R08897; MetaCyc RXN-13146; Rhea 34039, 34040, 34041, 34042; also called neamine:2-oxoglutarate aminotransferase
2-Oxoglutarate + Neomycin C <=> L-Glutamate + 6'''-Deamino-6'''-dehydro-6'''-oxoneomycin C
  glutamate--6'-oxoneomycin C aminotransferase, rxn23443; EC 2.6.1.-, 2.6.1.95; dG'0 2.2 +/- 0.5 kcal/mol (eQuilibrator); KEGG R08903; MetaCyc RXN-13175; Rhea 33959, 33960, 33961, 33962; also called 2-oxoglutarate:neomycin-C aminotransferase
2-Oxoglutarate + Neomycin F <=> L-Glutamate + 6'''-oxoparomomycin
  glutamate--6'-oxoparomomycin aminotransferase, rxn23472; EC 2.6.1.-; dG'0 1.8 +/- 0.5 kcal/mol (eQuilibrator); MetaCyc RXN-13212
Glyoxalate + GABA <=> Glycine + 4-Oxobutanoate
  4-aminobutyrate transaminase (pyruvate dependent), rxn23587; EC 2.6.1.-, 2.6.1.96; dG'0 -0.3 +/- 0.6 kcal/mol (eQuilibrator); KEGG R10179; MetaCyc RXN-13328; Rhea 32267, 32268, 32269, 32270; also called 4-aminobutanoate:glyoxylate aminotransferase; late4-aminobutyrate--glyoxy transaminase
Glyoxalate + GABA <=> Glycine + 4-Oxobutanoate
  4-aminobutyrate transaminase (pyruvate dependent), rxn23588; EC 2.6.1.-, 2.6.1.96; dG'0 -0.3 +/- 0.6 kcal/mol (eQuilibrator); KEGG R10179; MetaCyc RXN-13328; Rhea 32267, 32268, 32269, 32270; also called 4-aminobutanoate:glyoxylate aminotransferase; late4-aminobutyrate--glyoxy transaminase; obsolete duplicate of rxn23587
2-Oxo-5-methylthiopentanoic acid + Amino-Acids-20 <=> Homomethionine + 2-Oxo-carboxylates
  RXN-2205.c, rxn23780; EC 2.6.1.-; MetaCyc RXN-2205
Pyruvate + GABA <=> L-Alanine + 4-Oxobutanoate
  4-aminobutyrate transaminase (pyruvate dependent), rxn24212; EC 2.6.1.-, 2.6.1.19, 2.6.1.96; dG'0 1.5 +/- 0.4 kcal/mol (eQuilibrator); KEGG R10178; MetaCyc RXN-6902; Rhea 32263, 32264, 32265, 32266; also called 4-aminobutanoate:pyruvate aminotransferase
Pyruvate + GABA <=> L-Alanine + 4-Oxobutanoate
  4-aminobutyrate transaminase (pyruvate dependent), rxn24213; EC 2.6.1.-, 2.6.1.19, 2.6.1.96; dG'0 1.5 +/- 0.4 kcal/mol (eQuilibrator); KEGG R10178; MetaCyc RXN-6902; Rhea 32263, 32264, 32265, 32266; also called 4-aminobutanoate:pyruvate aminotransferase; obsolete duplicate of rxn24212, rxn28328
H+ + Vanillin + Aminated-Amine-Donors <=> Vanillylamine + Deaminated-Amine-Donors
  RXN-8925.c, rxn25237; EC 2.6.1.-; MetaCyc RXN-8925; not balanced as written (CI:-1)
L-Alanine + 2-methylene-alpha-oxocyclopropanepropanoic acid <=> Pyruvate + L-Hypoglycin
  RXN-9175.c, rxn25419; EC 2.6.1.-; dG'0 1.7 +/- 0.5 kcal/mol (eQuilibrator); MetaCyc RXN-9175
alpha-(Methylenecyclopropyl)glycine => 2-(2-methylidenecyclopropyl)-2-oxoacetate
  RXN-9189.c, rxn25432; EC 2.6.1.-; MetaCyc RXN-9189; not balanced as written (MI:H:4/N:1/O:-1|CI:1)
H+ + 2-Oxobutyrate + Aminated-Amine-Donors <=> 2-Aminobutyrate + Deaminated-Amine-Donors
  RXN0-5200.c, rxn26139; EC 2.6.1.-; MetaCyc RXN0-5200; not balanced as written (CI:-1)
2-Oxo-6-methylthiohexanoic acid + Amino-Acids-20 <=> Dihomomethionine + 2-Oxo-carboxylates
  RXNQT-4345.c, rxn27069; EC 2.6.1.-; MetaCyc RXNQT-4345
2-Oxo-7-methylthioheptanoic acid + Amino-Acids-20 <=> Trihomomethionine + 2-Oxo-carboxylates
  RXNQT-4346.c, rxn27070; EC 2.6.1.-; MetaCyc RXNQT-4346
8-Methylthio-2-octanoic acid + Amino-Acids-20 <=> Tetrahomomethionine + 2-Oxo-carboxylates
  RXNQT-4347.c, rxn27071; EC 2.6.1.-; MetaCyc RXNQT-4347
9-Methylthio-2-nonanoic acid + Amino-Acids-20 <=> Pentahomomethionine + 2-Oxo-carboxylates
  RXNQT-4348.c, rxn27072; EC 2.6.1.-; MetaCyc RXNQT-4348
10-Methylthio-2-decanoic acid + Amino-Acids-20 <=> Hexahomomethionine + 2-Oxo-carboxylates
  RXNQT-4349.c, rxn27073; EC 2.6.1.-; MetaCyc RXNQT-4349
H2O + 2-Oxoglutarate + 5-Acetamidopentanoate <=> L-Glutamate + Acetate + 5-Oxopentanoate
  VALGLU-RXN.c, rxn27437; EC 2.6.1.-; dG'0 -1.6 +/- 0.6 kcal/mol (eQuilibrator); MetaCyc VALGLU-RXN
L-Methionine + 2-Oxo-Acids <=> 4-methylthio 2-oxobutyrate + Amino-Acids-20
  RXN-2201.c, rxn28265; EC 2.6.1.-; not balanced as written (CPDFORMERROR)
2-Oxo-5-methylthiopentanoic acid + Amino-Acids-20 <=> Homomethionine + 2-Oxo-carboxylates
  RXN-2205.d, rxn28266; EC 2.6.1.-; MetaCyc RXN-2205; obsolete duplicate of rxn23780
Pyruvate + GABA <=> L-Alanine + 4-Oxobutanoate
  RXN-6902.d, rxn28328; EC 2.6.1.-, 2.6.1.19, 2.6.1.96; dG'0 1.5 +/- 0.4 kcal/mol (eQuilibrator); KEGG R10178; MetaCyc RXN-6902; Rhea 32263, 32264, 32265, 32266; also called 4-aminobutanoate:pyruvate aminotransferase; 4-aminobutyrate transaminase (pyruvate dependent); obsolete duplicate of rxn24212, rxn24213
2-Oxo-6-methylthiohexanoic acid + Amino-Acids-20 <=> Dihomomethionine + 2-Oxo-carboxylates
  RXNQT-4345.d, rxn28951; EC 2.6.1.-; MetaCyc RXNQT-4345; obsolete duplicate of rxn27069
L-Methionine + 2-Oxo-5-methylthiopentanoic acid <=> 4-methylthio 2-oxobutyrate + Homomethionine
  RXN-2205.d.araexp.CPD-479_MET, rxn37767; EC 2.6.1.-; dG'0 -0.4 +/- 0.3 kcal/mol (eQuilibrator)
L-Alanine + 2-Oxo-5-methylthiopentanoic acid <=> Pyruvate + Homomethionine
  RXN-2205.d.araexp.L-ALPHA-ALANINE_PYRUVATE, rxn37768; EC 2.6.1.-; dG'0 1.7 +/- 0.5 kcal/mol (eQuilibrator)
L-Methionine + 2-Oxo-5-methylthiopentanoic acid <=> 4-methylthio 2-oxobutyrate + Homomethionine
  RXN-2205.c.riceexp.CPD-479_MET, rxn38839; EC 2.6.1.-; dG'0 -0.4 +/- 0.3 kcal/mol (eQuilibrator); obsolete duplicate of rxn37767
L-Alanine + 2-Oxo-5-methylthiopentanoic acid <=> Pyruvate + Homomethionine
  RXN-2205.c.riceexp.L-ALPHA-ALANINE_PYRUVATE, rxn38840; EC 2.6.1.-; dG'0 1.7 +/- 0.5 kcal/mol (eQuilibrator); obsolete duplicate of rxn37768
L-Glutamine + 4-methylthio 2-oxobutyrate <=> L-Methionine + 2-Oxoglutaramate
  unnamed reaction, rxn41389; EC 2.6.1.ag; dG'0 -0.7 +/- 0.8 kcal/mol (eQuilibrator); MetaCyc RXN-15650; Rhea 30391, 30392, 30393, 30394
Pyruvate + (2E,5S,6E,8E,10E)-1-aminododeca-2,6,8,10-tetraen-5-ol <=> L-Alanine + (2E,5S,6E,8E,10E)-5-hydroxydodeca-2,6,8,10-tetraenal
  unnamed reaction, rxn41585; EC 2.6.1.ae; dG'0 0.3 +/- 0.5 kcal/mol (eQuilibrator); MetaCyc RXN-18638; Rhea 24024, 24025, 24026, 24027
H+ + 4-Dedimethylamino-4-oxo-anhydrotetracycline + Aminated-Amine-Donors <=> 4-Dedimethyl-6-dehydro-anhydrotetracycline + Deaminated-Amine-Donors
  unnamed reaction, rxn42948; EC 2.6.1.M2; MetaCyc RXN-17979; not balanced as written (CI:-1)
L-Glutamate + validone-7-phosphate <=> 2-Oxoglutarate + validamine 7-phosphate
  unnamed reaction, rxn45255; EC 2.6.1.M1; dG'0 6.6 +/- 0.6 kcal/mol (eQuilibrator); MetaCyc RXN-17378
2-Oxoglutarate + L-Aspartate <=> L-Glutamate + Oxaloacetate
  L-Aspartate:2-oxoglutarate aminotransferase, rxn00260; EC 2.6.1.1; dG'0 1.1 +/- 0.1 kcal/mol (openTECR); KEGG R00355; MetaCyc ASPAMINOTRANS-RXN, RXN-13697; BiGG AAT1_1, AAT2_1, ASPTA, ASPTA1, ASPTA1r, ASPTAm; Rhea 21824, 21825, 21826, 21827; also called 2-oxoglutarate-glutamate aminotransferase; AAT; AST; AspT
2-Oxoglutarate + L-Phenylalanine <=> L-Glutamate + Phenylpyruvate
  L-Phenylalanine:2-oxoglutarate aminotransferase, rxn00493; EC 2.6.1.1, 2.6.1.5, 2.6.1.57, 2.6.1.58, 2.6.1.9; dG'0 -0.0 +/- 0.0 kcal/mol (openTECR); KEGG R00694; MetaCyc PHEAMINOTRANS-RXN, RXN-10814; BiGG ARO9_1, PHETA1; Rhea 25152, 25153, 25154, 25155; also called L-phenylalanine aminotransferase; aminotransferase; phenylalanine aminotransferase; phenylalanine transaminase
2-Oxoglutarate + L-Tyrosine <=> L-Glutamate + p-hydroxyphenylpyruvate
  L-tyrosine:2-oxoglutarate aminotransferase, rxn00527; EC 2.6.1.1, 2.6.1.5, 2.6.1.57, 2.6.1.9; dG'0 0.1 +/- 0.0 kcal/mol (openTECR); KEGG R00734; MetaCyc 2.6.1.57-RXN, TYRAMINOTRANS-RXN, TYROSINE-AMINOTRANSFERASE-RXN; BiGG AAT1_2, AAT2_2, ARO8, ARO9_2, TYRTA, TYRTAi; Rhea 15093, 15094, 15095, 15096; also called Tyrosine aminotransferase; Tyrosine transaminase; aminotransferase; tyrosine aminotransferase
2-Oxoglutarate + L-Cysteine <=> L-Glutamate + Mercaptopyruvate
  L-Cysteine:2-oxoglutarate aminotransferase, rxn00647; EC 2.6.1.1, 2.6.1.3; KEGG R00895; MetaCyc CYSTEINE-AMINOTRANSFERASE-RXN; BiGG ASPTA4, R00896; Rhea 17441, 17442, 17443, 17444; also called CGT; L-cysteine aminotransferase; aspartate aminotransferase, cysteine forming; cysteine aminotransferase
2-Oxoglutarate + L-Cysteate <=> L-Glutamate + 3-Sulfopyruvate
  L-cysteate:2-oxoglutarate aminotransferase, rxn01757; EC 2.6.1.1; dG'0 -2.0 +/- 0.5 kcal/mol (eQuilibrator); KEGG R02433; MetaCyc RXN-11737
2-Oxoglutarate + 3-Sulfinoalanine <=> L-Glutamate + 3-Sulfinopyruvate
  3-sulfino-L-alanine:2-oxoglutarate aminotransferase, rxn01906; EC 2.6.1.1; dG'0 -2.0 +/- 0.5 kcal/mol (eQuilibrator); KEGG R02619; MetaCyc 3-SULFINOALANINE-AMINOTRANSFERASE-RXN; Rhea 70295, 70296, 70297, 70298
2-Oxoglutarate + L-Cysteine <=> Mercaptopyruvate + DL-Glutamate
  L-cysteine:2-oxoglutarate aminotransferase, rxn15090; EC 2.6.1.1; KEGG R00896
2-Oxoglutarate + L-Cysteine <=> D-Glutamate + Mercaptopyruvate
  L-cysteine:2-oxoglutarate aminotransferase, rxn15091; EC 2.6.1.1; KEGG R00896
2-Oxoglutarate + L-erythro-4-Hydroxyglutamate <=> L-Glutamate + D-4-Hydroxy-2-oxoglutarate
  L-erythro-4-hydroxyglutamate:2-oxoglutarate aminotransferase, rxn15507; EC 2.6.1.1, 2.6.1.23; dG'0 -2.0 +/- 0.5 kcal/mol (eQuilibrator); KEGG R05052; Rhea 31235, 31236, 31237, 31238
2-Oxoglutarate + L-Phenylalanine <=> L-Glutamate + Phenylpyruvate
  L-phenylalanine aminotransferase, rxn21134; EC 2.6.1.1, 2.6.1.5, 2.6.1.57, 2.6.1.58, 2.6.1.9; dG'0 -0.0 +/- 0.0 kcal/mol (openTECR); KEGG R00694; MetaCyc PHEAMINOTRANS-RXN, RXN-10814; BiGG ARO9_1, PHETA1; Rhea 25152, 25153, 25154, 25155; also called L-Phenylalanine:2-oxoglutarate aminotransferase; aminotransferase; phenylalanine aminotransferase; phenylalanine transaminase; obsolete duplicate of rxn00493, rxn28060, rxn38254
2-Oxoglutarate + L-Tyrosine <=> L-Glutamate + p-hydroxyphenylpyruvate
  Tyrosine transaminase, rxn27524; EC 2.6.1.1, 2.6.1.5, 2.6.1.57, 2.6.1.9; dG'0 0.1 +/- 0.0 kcal/mol (openTECR); KEGG R00734; MetaCyc 2.6.1.57-RXN, TYRAMINOTRANS-RXN, TYROSINE-AMINOTRANSFERASE-RXN; BiGG AAT1_2, AAT2_2, ARO8, ARO9_2, TYRTA, TYRTAi; Rhea 15093, 15094, 15095, 15096; also called L-Tyrosine:2-oxoglutarate aminotransferase; L-tyrosine:2-oxoglutarate aminotransferase; Tyrosine aminotransferase; aminotransferase; obsolete duplicate of rxn00527, rxn30444, rxn30445, rxn37937
2-Oxoglutarate + 3-Sulfinoalanine <=> L-Glutamate + 3-Sulfinopyruvate
  3-SULFINOALANINE-AMINOTRANSFERASE-RXN.d, rxn27547; EC 2.6.1.1; dG'0 -2.0 +/- 0.5 kcal/mol (eQuilibrator); KEGG R02619; MetaCyc 3-SULFINOALANINE-AMINOTRANSFERASE-RXN; Rhea 70295, 70296, 70297, 70298; also called 3-Sulfino-L-alanine:2-oxoglutarate aminotransferase; 3-sulfino-L-alanine:2-oxoglutarate aminotransferase; obsolete duplicate of rxn01906, rxn27548, rxn33295
2-Oxoglutarate + 3-Sulfinoalanine <=> L-Glutamate + 3-Sulfinopyruvate
  3-SULFINOALANINE-AMINOTRANSFERASE-RXN.m, rxn27548; EC 2.6.1.1; dG'0 -2.0 +/- 0.5 kcal/mol (eQuilibrator); KEGG R02619; MetaCyc 3-SULFINOALANINE-AMINOTRANSFERASE-RXN; Rhea 70295, 70296, 70297, 70298; also called 3-Sulfino-L-alanine:2-oxoglutarate aminotransferase; 3-sulfino-L-alanine:2-oxoglutarate aminotransferase; obsolete duplicate of rxn01906, rxn27547, rxn33295
2-Oxoglutarate + L-Aspartate <=> L-Glutamate + Oxaloacetate
  glutamic-aspartic aminotransferase, rxn27719; EC 2.6.1.1; dG'0 1.1 +/- 0.1 kcal/mol (openTECR); KEGG R00355; MetaCyc ASPAMINOTRANS-RXN, RXN-13697; BiGG AAT1_1, AAT2_1, ASPTA, ASPTA1, ASPTA1r, ASPTAm; Rhea 21824, 21825, 21826, 21827; also called 2-oxoglutarate-glutamate aminotransferase; AAT; AST; AspT; obsolete duplicate of rxn00260, rxn27720, rxn30355
2-Oxoglutarate + L-Aspartate <=> L-Glutamate + Oxaloacetate
  glutamic-aspartic aminotransferase, rxn27720; EC 2.6.1.1; dG'0 1.1 +/- 0.1 kcal/mol (openTECR); KEGG R00355; MetaCyc ASPAMINOTRANS-RXN, RXN-13697; BiGG AAT1_1, AAT2_1, ASPTA, ASPTA1, ASPTA1r, ASPTAm; Rhea 21824, 21825, 21826, 21827; also called 2-oxoglutarate-glutamate aminotransferase; AAT; AST; AspT; obsolete duplicate of rxn00260, rxn27719, rxn30355
2-Oxoglutarate + L-Phenylalanine <=> L-Glutamate + Phenylpyruvate
  L-phenylalanine aminotransferase, rxn28060; EC 2.6.1.1, 2.6.1.5, 2.6.1.57, 2.6.1.58, 2.6.1.9; dG'0 -0.0 +/- 0.0 kcal/mol (openTECR); KEGG R00694; MetaCyc PHEAMINOTRANS-RXN, RXN-10814; BiGG ARO9_1, PHETA1; Rhea 25152, 25153, 25154, 25155; also called L-Phenylalanine:2-oxoglutarate aminotransferase; aminotransferase; phenylalanine aminotransferase; phenylalanine transaminase; obsolete duplicate of rxn00493, rxn21134, rxn38254
2-Oxoglutarate + L-Cysteate <=> L-Glutamate + 3-Sulfopyruvate
  RXN-11737.d, rxn28201; EC 2.6.1.1; dG'0 -2.0 +/- 0.5 kcal/mol (eQuilibrator); KEGG R02433; MetaCyc RXN-11737; also called L-Cysteate:2-oxoglutarate aminotransferase; L-cysteate:2-oxoglutarate aminotransferase; obsolete duplicate of rxn01757, rxn28202, rxn33740
2-Oxoglutarate + L-Cysteate <=> L-Glutamate + 3-Sulfopyruvate
  RXN-11737.m, rxn28202; EC 2.6.1.1; dG'0 -2.0 +/- 0.5 kcal/mol (eQuilibrator); KEGG R02433; MetaCyc RXN-11737; also called L-Cysteate:2-oxoglutarate aminotransferase; L-cysteate:2-oxoglutarate aminotransferase; obsolete duplicate of rxn01757, rxn28201, rxn33740
2-Oxoglutarate + L-Aspartate <=> L-Glutamate + Oxaloacetate
  aspartate transaminase, peroxisomal, rxn30355; EC 2.6.1.1; dG'0 1.1 +/- 0.1 kcal/mol (openTECR); KEGG R00355; MetaCyc ASPAMINOTRANS-RXN, RXN-13697; BiGG AAT1_1, AAT2_1, ASPTA, ASPTA1, ASPTA1r, ASPTAm; Rhea 21824, 21825, 21826, 21827; also called 2-oxoglutarate-glutamate aminotransferase; AAT; AST; AspT; obsolete duplicate of rxn00260, rxn27719, rxn27720
L-Glutamate + p-hydroxyphenylpyruvate <=> 2-Oxoglutarate + L-Tyrosine
  tyrosine transaminase, irreversible (mitochondrial), rxn30444; EC 2.6.1.1, 2.6.1.5, 2.6.1.57, 2.6.1.9; dG'0 -0.1 +/- 0.0 kcal/mol (openTECR); KEGG R00734; MetaCyc 2.6.1.57-RXN, TYRAMINOTRANS-RXN, TYROSINE-AMINOTRANSFERASE-RXN; BiGG AAT1_2, AAT2_2, ARO8, ARO9_2, TYRTA, TYRTAi; Rhea 15093, 15094, 15095, 15096; also called L-Tyrosine:2-oxoglutarate aminotransferase; L-tyrosine:2-oxoglutarate aminotransferase; Tyrosine aminotransferase; Tyrosine transaminase; obsolete duplicate of rxn00527, rxn27524, rxn30445, rxn37937
L-Glutamate + p-hydroxyphenylpyruvate <=> 2-Oxoglutarate + L-Tyrosine
  tyrosine transaminase, irreversible (peroxisomal), rxn30445; EC 2.6.1.1, 2.6.1.5, 2.6.1.57, 2.6.1.9; dG'0 -0.1 +/- 0.0 kcal/mol (openTECR); KEGG R00734; MetaCyc 2.6.1.57-RXN, TYRAMINOTRANS-RXN, TYROSINE-AMINOTRANSFERASE-RXN; BiGG AAT1_2, AAT2_2, ARO8, ARO9_2, TYRTA, TYRTAi; Rhea 15093, 15094, 15095, 15096; also called L-Tyrosine:2-oxoglutarate aminotransferase; L-tyrosine:2-oxoglutarate aminotransferase; Tyrosine aminotransferase; Tyrosine transaminase; obsolete duplicate of rxn00527, rxn27524, rxn30444, rxn37937
2-Oxoglutarate + L-Cysteate <=> 3-Sulfopyruvate + DL-Glutamate
  Aspartate aminotransferase, cytoplasmic isozyme 2 or Aspartate aminotransferase, cytoplasmic isozyme, rxn31662; EC 2.6.1.1; dG'0 0.3 +/- 0.5 kcal/mol (eQuilibrator); also called Aspartate aminotransferase, isozyme 2 or Aspartate aminotransferase, isozyme
2-Oxoglutarate + 3-Sulfinoalanine <=> 3-Sulfinopyruvate + DL-Glutamate
  ASPARTATE AMINOTRANSFERASE 4 or ASPARTATE AMINOTRANSFERASE 1 or ASPARTATE AMINOTRANSFERASE 5 or ASPARTATE AMINOTRANSFERASE 3 or ASPARTATE AMINOTRANSFERASE 2, rxn31663; EC 2.6.1.1; dG'0 0.2 +/- 0.5 kcal/mol (eQuilibrator)
2-Oxoglutarate + L-Cysteine <=> Mercaptopyruvate + DL-Glutamate
  L-Cysteine:2-oxoglutarate aminotransferase, rxn32112; EC 2.6.1.1; KEGG R00896; obsolete duplicate of rxn15090, rxn32116, rxn32118
2-Oxoglutarate + L-Cysteine <=> Mercaptopyruvate + DL-Glutamate
  L-Cysteine:2-oxoglutarate aminotransferase, rxn32116; EC 2.6.1.1; KEGG R00896; obsolete duplicate of rxn15090, rxn32112, rxn32118
2-Oxoglutarate + L-Cysteine <=> Mercaptopyruvate + DL-Glutamate
  L-Cysteine:2-oxoglutarate aminotransferase, rxn32118; EC 2.6.1.1; KEGG R00896; obsolete duplicate of rxn15090, rxn32112, rxn32116
2-Oxoglutarate + L-erythro-4-Hydroxyglutamate <=> L-Glutamate + D-4-Hydroxy-2-oxoglutarate
  L-erythro-4-Hydroxyglutamate:2-oxoglutarate aminotransferase, rxn32238; EC 2.6.1.1, 2.6.1.23; dG'0 -2.0 +/- 0.5 kcal/mol (eQuilibrator); KEGG R05052; Rhea 31235, 31236, 31237, 31238; obsolete duplicate of rxn15507, rxn32252, rxn32253
2-Oxoglutarate + L-erythro-4-Hydroxyglutamate <=> L-Glutamate + D-4-Hydroxy-2-oxoglutarate
  L-erythro-4-Hydroxyglutamate:2-oxoglutarate aminotransferase, rxn32252; EC 2.6.1.1, 2.6.1.23; dG'0 -2.0 +/- 0.5 kcal/mol (eQuilibrator); KEGG R05052; Rhea 31235, 31236, 31237, 31238; obsolete duplicate of rxn15507, rxn32238, rxn32253
2-Oxoglutarate + L-erythro-4-Hydroxyglutamate <=> L-Glutamate + D-4-Hydroxy-2-oxoglutarate
  L-erythro-4-Hydroxyglutamate:2-oxoglutarate aminotransferase, rxn32253; EC 2.6.1.1, 2.6.1.23; dG'0 -2.0 +/- 0.5 kcal/mol (eQuilibrator); KEGG R05052; Rhea 31235, 31236, 31237, 31238; obsolete duplicate of rxn15507, rxn32238, rxn32252
2-Oxoglutarate + 3-Sulfinoalanine <=> L-Glutamate + 3-Sulfinopyruvate
  3-Sulfino-L-alanine:2-oxoglutarate aminotransferase, rxn33295; EC 2.6.1.1; dG'0 -2.0 +/- 0.5 kcal/mol (eQuilibrator); KEGG R02619; MetaCyc 3-SULFINOALANINE-AMINOTRANSFERASE-RXN; Rhea 70295, 70296, 70297, 70298; obsolete duplicate of rxn01906, rxn27547, rxn27548
2-Oxoglutarate + L-Cysteate <=> L-Glutamate + 3-Sulfopyruvate
  L-Cysteate:2-oxoglutarate aminotransferase, rxn33740; EC 2.6.1.1; dG'0 -2.0 +/- 0.5 kcal/mol (eQuilibrator); KEGG R02433; MetaCyc RXN-11737; obsolete duplicate of rxn01757, rxn28201, rxn28202
L-Glutamate + Oxaloacetate <=> 2-Oxoglutarate + Mitochindrial Aspartate
  Aspartate Transaminase, rxn33947; EC 2.6.1.1; not balanced as written (CPDFORMERROR)
L-Glutamate + Oxaloacetate <=> 2-Oxoglutarate + Aspartate
  Aspartate Transaminase, rxn33948; EC 2.6.1.1; dG'0 -1.1 +/- 0.1 kcal/mol (openTECR)
L-Glutamate + Oxaloacetate <=> 2-Oxoglutarate + Aspartate
  Aspartate Transaminase, rxn33949; EC 2.6.1.1; dG'0 -1.1 +/- 0.1 kcal/mol (openTECR); obsolete duplicate of rxn33948
2-Oxoglutarate + L-Cysteine <=> L-Glutamate + Mercaptopyruvate
  L-Cysteine:2-oxoglutarate aminotransferase, rxn34664; EC 2.6.1.1, 2.6.1.3; KEGG R00895; MetaCyc CYSTEINE-AMINOTRANSFERASE-RXN; BiGG ASPTA4, R00896; Rhea 17441, 17442, 17443, 17444; also called CGT; L-cysteine aminotransferase; aspartate aminotransferase, cysteine forming; cysteine aminotransferase; obsolete duplicate of rxn00647, rxn34671
L-Glutamate + Mercaptopyruvate <=> 2-Oxoglutarate + L-Cysteine
  aspartate aminotransferase, cysteine forming, mitochondria, rxn34671; EC 2.6.1.1, 2.6.1.3; KEGG R00895; MetaCyc CYSTEINE-AMINOTRANSFERASE-RXN; BiGG ASPTA4, R00896; Rhea 17441, 17442, 17443, 17444; also called CGT; L-Cysteine:2-oxoglutarate aminotransferase; L-cysteine aminotransferase; L-cysteine:2-oxoglutarate aminotransferase; obsolete duplicate of rxn00647, rxn34664
2-Oxoglutarate + L-Tyrosine <=> L-Glutamate + p-hydroxyphenylpyruvate
  Tyrosine transaminase, rxn37937; EC 2.6.1.1, 2.6.1.5, 2.6.1.57, 2.6.1.9; dG'0 0.1 +/- 0.0 kcal/mol (openTECR); KEGG R00734; MetaCyc 2.6.1.57-RXN, TYRAMINOTRANS-RXN, TYROSINE-AMINOTRANSFERASE-RXN; BiGG AAT1_2, AAT2_2, ARO8, ARO9_2, TYRTA, TYRTAi; Rhea 15093, 15094, 15095, 15096; also called L-Tyrosine:2-oxoglutarate aminotransferase; L-tyrosine:2-oxoglutarate aminotransferase; Tyrosine aminotransferase; aminotransferase; obsolete duplicate of rxn00527, rxn27524, rxn30444, rxn30445